MNXR150166: octadecanoyl-[acyl-carrier protein] hydrolase

Reaction: octadecanoate + ACP = a stearoyl-[acp] + H2O
Not balanced or not checked.
Compounds:
- octadecanoate (MNXM236; chebi:25629), C18H35O2, charge -1, SMILES CCCCCCCCCCCCCCCCCC(=O)[O-]
- ACP (MNXM740696; seedM:cpd11493)
- a stearoyl-[acp] (MNXM6439; metacycM:Stearoyl-ACPs), C32H59N3O9PS*2, charge -1, SMILES [*]N[C@@H](COP(=O)([O-])OCC(C)(C)[C@@H](O)C(=O)NCCC(=O)NCCSC(=O)CCCCCCCCCCCCCCCCC)C([*])=O
- H2O (WATER; mnx:WATER), H2O, charge 0, SMILES [H]O[H]
EC numbers: 3.1.2.14 (oleoyl-[acyl-carrier-protein] hydrolase)

The same reaction in each source database:
- ModelSEED rxn11700 (octadecanoyl-[acyl-carrier protein] hydrolase): H2O + Stearoyl-[acyl-carrier protein] = H+ + ocdca + ACP
- ModelSEED rxn34724 (RXN-9548.d; octadecanoyl-[acyl-carrier protein] hydrolase): H2O + Stearoyl-[acyl-carrier protein] = H+ + ocdca + ACP
